Possible Homo sapiens genes, matched automatically to the figure's text: HRAS, KRAS, NRAS, ACE2, ACE, AGTR2, TBL1XR1

Caption: Classical and counter-regulatory RAS pathways and drug targets. Activation of the classical RAS pathway increases BP and target organ damage, and this pathway is the target for many currently available antihypertensive drugs, including ACE inhibitors and ARBS. Novel approaches to RAS inhibition, including vaccines targeting Ang II and the AT1 receptor, are being evaluated in preclinical and clinical trials. In contrast, activation of the more recently described counter-regulatory RAS pathway decreases BP and target organ damage, and drugs that activate this pathway are being developed as antihypertensive agents. (Reprinted with permission from Circulation Research 116:6, 2015)
Paper: Novel Medical Treatments for Hypertension and Related Comorbidities. Jared Davis, et al. Curr Hypertens Rep. 2018;20(10):90. PMC7101636, Fig. 3
Pathway figure: Classical and counter-regulatory RAS pathways and drug targets
